Pathway figure: Functional enrichment analysis and construction of PPI network
Paper: Identifying hub genes of clear cell renal cell carcinoma associated with the proportion of regulatory T cells by weighted gene co-expression network analysis. Ye-Hui Chen, et al. Aging (Albany NY). 2019 Nov 15;11(21):9478-9491. PMC6874443, Figure 5
Text mining of the figure suggests these Homo sapiens genes: SIT1, PTPN7, MAP4K1, SLA2, ARHGAP9, UBASH3A, TMC8, RHOH, CD3D, CD247, SIRPG, CD3E, IL2RG, CORO1A, LCK, TRAF3IP3, CD2, IKZF3, SASH3, ITGAL, SLAMF6, IL12RB1, TBC1D10C, PSTPIP1, BATF, CCR5, GFI1, TIGIT, EOMES, CD86, CD27, CXCR3

Caption: Functional enrichment analysis and construction of PPI network. (A) GO and pathway enrichment analysis of genes in the module 10. (B) P-value of each gene in the network. (C) PPI network constructed using STRING.
